Category: Congenital diaphragmatic hernia
Organism: Homo sapiens
Source: DisGeNet, disease

Members (19):
1. CCN2, DES, EPO, FGFRL1, FOXC2, FOXF1, FREM1, GATA4, GATA6, IGF1R, IGF2R, INSR, MYOD1, PIM1, RHOA, STAT3, WNT11, WT1, ZFPM2